scopoletin biosynthesis

Organism: Arabidopsis thaliana
Source: AraCyc 15.0

Identifier: PWY-6792
Pathway class: Coumarin Biosynthesis
Linked pathways: trans-caffeoyl-CoA -> phenylpropanoid biosynthesis
Evidence: experimental
References: PMID 18547395

Summary:
Scopoletin (7-hydroxy-6-methoxy coumarin) is a hydroxycoumarin. It is found in a number of plant species including Arabidopsis, cassava, sweet potato, sunflower, cotton and tobacco [PMID 19004461, 18547395]. Scopoletin is thought to be involved in plant defense responses. In tobacco, accumulation of scopoletin was shown to strongly correlate with tobacco mosaic virus-induced localized acquired resistance [PMID 12060240]. Scopoletin was indicated to have many pharmacological effects as well, such as antidepressant [PMID 20599906], anti-arthritic [PMID 21078410], anti-gastro-esophageal inflammatory [PMID 21163341], potential in ameliorate insulin resistance [PMID 20886413], and potential in treatment of hypertriglyceridemia [PMID 17786283]. In addition, it was also shown to have antitermite activity [PMID 20563628].

The biosynthesis pathway leading to scopoletin in plants is still largely unclear. Genetic and biochemical evidence in Arabidopsis supports that, in this plant, scopoletin is derived from feruloyl-CoA, not ferulate [PMID 18547395] as previously thought. A 2-oxoglutarate-dependent dioxygenase is responsible for the ortho-hydroxylation of feruloyl-CoA, an important branch point from lignin biosynthesis. Ortho-hydroxylation of the feruloyl-CoA aromatic ring is followed by trans-cis isomerization of the side chain, and subsequent lactonization to close the ring and yield scopoletin. The mechanism of the E-Z isomerization step in the biosynthesis of coumarins varies between genera or even species, for being either light-dependent photoisomerization or light-independent enzyme catalyzed isomerization [PMID 19004461]. It is not clear what mechanism is involved in the above depicted scopoletin biosynthesis pathway in Arabidopsis.

Reactions in order:
1. S-adenosyl-L-methionine + trans-caffeoyl-CoA => H+ + feruloyl-CoA + S-adenosyl-L-homocysteine (EC 2.1.1.104; CAFFEOYL-COA-O-METHYLTRANSFERASE-RXN)
   enzyme: caffeoyl-CoA O-methyltransferase, encoded by AT3G62000.2, AT1G67980.1, AT3G61990.1; evidence: computational
   enzyme: caffeoyl-CoA O-methyltransferase, encoded by AT4G34050.1; evidence: experimental, PMID 18547395. Note: Arabidopsis plants accumulate scopoletin, predominantly in roots. The caffeoyl-CoA O-methyltransferase, CCoAOMT1 (At4G34050), is involved in producing the precursor feruloyl-CoA. The amount of scopoletin in CCoAOMT1 mutant plant roots was only 30% of the level in wild-type roots. In an in vitro assay of the recombinant CCoAOMT1, caffeoyl-CoA was shown a good substrate. In contrast, the enzyme activity with caffeic acid was only 5% of the activity with caffeoyl-CoA.
   enzyme: caffeoyl-CoA 3-O-methyltransferase, encoded by AT4G34050.3; evidence: computational
   enzyme: caffeoyl-CoA O-methyltransferase, encoded by AT1G67990.1; evidence: experimental, PMID 19077165
   enzyme: caffeoyl-CoA O-methyltransferase, encoded by AT4G26220.1; evidence: computational, experimental, PMID 23416302, 23644174
2. feruloyl-CoA + 2-oxoglutarate + oxygen => 6'-hydroxyferuloyl-CoA + succinate + CO2 (EC 1.14.11; RXN-12349)
   enzyme: feruloyl-coA 6'-hydroxylase, encoded by AT5G12270.1; evidence: computational
   enzyme: 4-feruloyl 2'-hydroxylase, encoded by AT4G23340.1, AT1G55290.1; evidence: computational
   enzyme: feruloyl-CoA 6'-hydroxylase, encoded by AT3G13610.1; Km feruloyl-CoA 36 µM; evidence: experimental, PMID 18547395. Note: Arabidopsis plants accumulate scopoletin, predominantly in roots. The feruloyl-CoA 6'-hydroxylase, a 2-oxoglutarate-dependent dioxygenase encoded by At3G13610, is involved in scopoletin synthesis. Severe reduction in the levels of scopoletin was found in the roots of At3G13610 mutants [PMID 18547395].   Recombinant At3G13610 protein was expressed in E. coli, and was soluble. In vitro assay indicated that feruloyl-CoA was a good substrate. No enzyme activity was detected with ferulic acid [PMID 18547395].   At1G55290 is a homolog of AT3G13610. Recombinant At1G55290 protein was expressed in E. coli, and was soluble. In vitro assay indicated that feruloyl-CoA was a good substrate [PMID 18547395]. No enzyme activity was detected with ferulic acid. Unlike AT3G13610 which is required for scopoletin biosynthesis, the biological role of At1G55290 is unknown. No impact on scopoletin level in roots was found in At1G55290 mutants [PMID 18547395].
3. 6'-hydroxyferuloyl-CoA => scopoletin + coenzyme A (RXN-12350; spontaneous)

Genes (10): AT3G62000, CCoAOMT1, CCOAMT, OMTF3, TSM1, AT4G26220, AT5G12270, AT4G23340, AT3G13610, AT1G55290
